isoprene biosynthesis II (engineered) (MetaCyc pathway; reactions matched in BKMS-react)

1. (R)-mevalonate + CoA + 2 NADP+ = (S)-3-hydroxy-3-methylglutaryl-CoA + 2 NADPH + 2 H+
   enzyme: hydroxymethylglutaryl-CoA reductase (NADPH) (EC 1.1.1.34) [Homo sapiens HMGCR; Mus musculus Hmgcr; Saccharomyces cerevisiae S288C HMG1, HMG2; Arabidopsis thaliana HMG1, HMG2]; hydroxymethylglutaryl-CoA reductase (EC 1.1.1.88); hydroxymethylglutaryl-CoA reductase [NAD(P)H] (EC 1.1.1.B38)
   note: natural substrates
   ids: KEGG R02082; MetaCyc 1.1.1.34-RXN; SABIO-RK 2092; BRENDA BR29297,BR50597,BS188050,BS451044
2. ATP + (R)-mevalonate = ADP + (R)-5-phosphomevalonate
   enzyme: mevalonate kinase (EC 2.7.1.36) [Homo sapiens MVK; Mus musculus Mvk; Saccharomyces cerevisiae S288C ERG12; Arabidopsis thaliana At5g27450]
   note: natural substrates
   ids: KEGG R02245; MetaCyc MEVALONATE-KINASE-RXN; SABIO-RK 2215; BRENDA BR47775
3. 2 acetyl-CoA = CoA + acetoacetyl-CoA
   enzyme: acetyl-CoA C-myristoyltransferase (EC 2.3.1.155) [Homo sapiens SCP2, ACAA1; Mus musculus Scp2, Acaa1a, Acaa1b]; acetyl-CoA C-acyltransferase (EC 2.3.1.16) [Homo sapiens HADHB, SCP2, ACAA1, ACAA2; Mus musculus Hadhb, Scp2, Acaa1a, Acaa1b, Acaa2; Saccharomyces cerevisiae S288C POT1; Escherichia coli K-12 fadA, fadI; Arabidopsis thaliana KAT1, PED1, KAT5; Bacillus subtilis subsp. subtilis str. 168 fadA]; [acyl-carrier-protein] S-acetyltransferase (EC 2.3.1.38) [Homo sapiens FASN; Mus musculus Fasn; Saccharomyces cerevisiae S288C FAS1]; acetyl-CoA C-acetyltransferase (EC 2.3.1.9) [Homo sapiens ACAT2, ACAA1, ACAT1, ACAA2; Mus musculus Acat2, Acaa1a, Acaa1b, Acat1, Acaa2; Saccharomyces cerevisiae S288C ERG10; Escherichia coli K-12 atoB, yqeF; Arabidopsis thaliana ACCT1, ACCT2; Bacillus subtilis subsp. subtilis str. 168 mmgA]; hydroxymethylglutaryl-CoA reductase (NADPH) (EC 1.1.1.34) [Homo sapiens HMGCR; Mus musculus Hmgcr; Saccharomyces cerevisiae S288C HMG1, HMG2; Arabidopsis thaliana HMG1, HMG2]
   note: natural substrates
   ids: KEGG R00238; MetaCyc ACETYL-COA-ACETYLTRANSFER-RXN; SABIO-RK 531; BRENDA BR44092
4. acetyl-CoA + H2O + acetoacetyl-CoA = (S)-3-hydroxy-3-methylglutaryl-CoA + CoA
   enzyme: hydroxymethylglutaryl-CoA synthase (EC 2.3.3.10) [Homo sapiens HMGCS1, HMGCS2; Mus musculus Hmgcs1, Hmgcs2; Saccharomyces cerevisiae S288C ERG13; Arabidopsis thaliana HMGS]
   note: possibly two-step reaction (acetoacetyl-CoA-lyase, thioester-hydrolysing); natural substrates
   ids: KEGG R01978; MetaCyc HYDROXYMETHYLGLUTARYL-COA-SYNTHASE-RXN; SABIO-RK 2021; BRENDA BR44119
5. ATP + (R)-5-phosphomevalonate = ADP + (R)-5-diphosphomevalonate
   enzyme: phosphomevalonate kinase (EC 2.7.4.2) [Homo sapiens PMVK; Mus musculus Pmvk; Saccharomyces cerevisiae S288C ERG8; Arabidopsis thaliana PMK]
   note: natural substrates
   ids: KEGG R03245; MetaCyc PHOSPHOMEVALONATE-KINASE-RXN; SABIO-RK 3066; BRENDA BR48074
6. ATP + (R)-5-diphosphomevalonate = ADP + phosphate + isopentenyl diphosphate + CO2
   enzyme: diphosphomevalonate decarboxylase (EC 4.1.1.33) [Homo sapiens MVD; Mus musculus Mvd; Saccharomyces cerevisiae S288C MVD1; Arabidopsis thaliana MVD1, MVD2]
   note: possibly intermediate ((R)-5-diphospho-3-phosphomevalonate); natural substrates
   ids: KEGG R01121; MetaCyc DIPHOSPHOMEVALONTE-DECARBOXYLASE-RXN; SABIO-RK 1380; BRENDA BR292
7. Isopentenyl diphosphate = dimethylallyl diphosphate
   enzyme: isopentenyl-diphosphate DELTA-isomerase (EC 5.3.3.2) [Homo sapiens IDI1, IDI2; Mus musculus Idi1, Idi2; Saccharomyces cerevisiae S288C IDI1; Escherichia coli K-12 idi; Arabidopsis thaliana IPP1, IPP2; Bacillus subtilis subsp. subtilis str. 168 fni]
   note: natural substrates
   ids: KEGG R01123; MetaCyc IPPISOM-RXN; SABIO-RK 1382; BRENDA BR247
8. dimethylallyl diphosphate = isoprene + diphosphate
   enzyme: isoprene synthase (EC 4.2.3.27)
   note: natural substrates
   ids: KEGG R08199; MetaCyc 4.2.3.27-RXN; SABIO-RK 15631; BRENDA BR48809
Gene names in square brackets are Swiss-Prot proteins with that EC number.